PDPN: pathway-derived functional interactions
Reactome functional interaction network. Organism: Homo sapiens.

PDPN acts on [activation] PLCG2.
PDPN is acted on by [expression control] EP300.
PDPN is functionally linked, without direction, to [same complex, shared input] CLEC1B, SYK.
PDPN is inhibited by (-) [inhibition] MPIG6B, PTPN11, PTPN6.